GC-373
Type: peptide

Targets:
1. CoV 3C-like (main) protease (inhibitor, inhibition; pIC50 7.2; sars-cov; PMID 32855413)
2. CoV 3C-like (main) protease (inhibitor, inhibition; pIC50 7.4; sars-cov-2; PMID 34271072)
3. CoV 3C-like (main) protease (inhibitor, inhibition; pIC50 6.4; sars-cov-2; PMID 32855413)